Fatty acid beta-oxidation in Equus caballus (Horse)

Class: Lipid metabolism

Member: Carnitine O-palmitoyltransferase 1, liver isoform, gene CPT1A, UniProt Q68Y62, EC 2.3.1.21, 2.3.1.-
  (R)-carnitine + hexadecanoyl-CoA => O-hexadecanoyl-(R)-carnitine + CoA [RHEA:12661]
  succinyl-CoA + L-lysyl-[protein] = N(6)-succinyl-L-lysyl-[protein] + CoA + H(+) [RHEA:16261]
  Location: Mitochondrion outer membrane; Multi-pass membrane protein
  Function: Catalyzes the transfer of the acyl group of long-chain fatty acid-CoA conjugates onto carnitine, an essential step for the mitochondrial uptake of long-chain fatty acids and their subsequent beta-oxidation in the mitochondrion. Also possesses a lysine succinyltransferase activity that can regulate enzymatic activity of substrate proteins such as ENO1 and metabolism independent of its classical carnitine O-palmitoyltransferase activity (By similarity). Plays an important role in hepatic triglyceride metabolism (By similarity). Also plays a role in inducible regulatory T-cell (iTreg) differentiation once activated by butyryl-CoA that antagonizes malonyl-CoA-mediated CPT1A repression (By similarity). Sustains the IFN-I response by recruiting ZDHCC4 to palmitoylate MAVS at the mitochondria leading to MAVS stabilization and activation (By similarity).
